# TAGLN
Organism: Homo sapiens
Identifier: Q01995
Protein name: Transgelin

Regulation collected from pathway and interaction resources:
1. PRKCA (Protein kinase C alpha type) acts on TAGLN [HPRD, NetworKIN, PhosphoSite, iPTMnet, phosphoELM; PMID 17570479, 11053353, 17123483]
2. PRKCD (Protein kinase C delta type) inhibits TAGLN [HPRD, HPRD-phos, PhosphoPoint, PhosphoSite, SIGNOR, iPTMnet, phosphoELM; PMID 11053353, 18212344, 20166139]
3. Signalling regulators without a cited paper, each inhibits TAGLN: ELK1, SRF [Wang]
4. Signalling regulators without a cited paper, each activates TAGLN: HDAC1, MYOCD [Wang]
5. Signalling regulators without a cited paper, each acts on TAGLN: PRKCB, PRKCE, PRKCG [HPRD, PhosphoSite, phosphoELM]
6. SRF (Serum response factor) induces transcription of TAGLN [ARACNe-GTEx, ENCODE-proximal, ExTRI, HOCOMOCO, NTNU.Curated, Pavlidis2021, SIGNOR, TRRUST, DoRothEA confidence A; PMID 11279108, 11988486, 12023898, 12791591, 14654367, 14970199, 14975939, 15217807, 15242862, 16690609, 18805960, 19776005, 20511232, 21673106, 9121477, 9242426, 9545312]
7. SMAD3 (SMAD family member 3) induces transcription of TAGLN [ExTRI, NTNU.Curated, TFactS; PMID 14654367, 16224064, 16876108, 17981798, 18245174, 19344627, 24464808]
8. ELK1 (ETS domain-containing protein Elk-1) represses transcription of TAGLN [DoRothEA-reviews, ExTRI, NTNU.Curated, DoRothEA confidence A; PMID 16260603, 20802137, 22811558, 19687146]
9. KLF4 (Krueppel-like factor 4) induces transcription of TAGLN [NTNU.Curated, TRRUST, DoRothEA confidence D; PMID 18511453, 19486889]
10. MYOCD (Myocardin) induces transcription of TAGLN [Pavlidis2021; PMID 20093628, 20511232]
11. SMAD2 (SMAD family member 2) induces transcription of TAGLN [ExTRI, NTNU.Curated, TFactS; PMID 14654367, 19344627]
12. YY1 (Transcriptional repressor protein YY1) represses transcription of TAGLN [ExTRI, NTNU.Curated; PMID 12023898, 16314465]
13. CREB1 (Cyclic AMP-responsive element-binding protein 1) induces transcription of TAGLN [ExTRI, NTNU.Curated; PMID 11988486]
14. CTNNB1 (Catenin beta-1) induces transcription of TAGLN [TFactS; PMID 19344627]
15. EGR2 (E3 SUMO-protein ligase EGR2) induces transcription of TAGLN [ExTRI, NTNU.Curated; PMID 23751188]
16. EPAS1 (Endothelial PAS domain-containing protein 1) induces transcription of TAGLN [ExTRI, NTNU.Curated; PMID 24464808]
17. FOXQ1 (Forkhead box protein Q1) represses transcription of TAGLN [ExTRI, GOA; PMID 10896677]
18. GATA6 (Transcription factor GATA-6) induces transcription of TAGLN [ExTRI, NTNU.Curated; PMID 15550397]
19. HES1 (Transcription factor HES-1) induces transcription of TAGLN [ExTRI, NTNU.Curated; PMID 17981798]
20. HHEX (Hematopoietically-expressed homeobox protein HHEX) induces transcription of TAGLN [ExTRI, GEREDB, NTNU.Curated; PMID 15242862]
21. HMGXB4 (HMG domain-containing protein 4) represses transcription of TAGLN [Pavlidis2021; PMID 20511232]
22. HOXB8 (Homeobox protein Hox-B8) represses transcription of TAGLN [GEREDB, SIGNOR; PMID 15886193]
23. KLF13 (Krueppel-like factor 13) induces transcription of TAGLN [ExTRI, NTNU.Curated; PMID 10642511]
24. KLF5 (Krueppel-like factor 5) induces transcription of TAGLN [ExTRI, NTNU.Curated; PMID 10954723]
25. MRTFA (Myocardin-related transcription factor A) induces transcription of TAGLN [TRRUST; PMID 14970199]
26. MSX1 (Homeobox protein MSX-1) induces transcription of TAGLN [NTNU.Curated; PMID 17030628]
27. MSX2 (Homeobox protein MSX-2) represses transcription of TAGLN [ExTRI, GEREDB, NTNU.Curated; PMID 17030628]
28. NFE2L3 (Nuclear factor erythroid 2-related factor 3) induces transcription of TAGLN [Pavlidis2021; PMID 20093628]
29. NOTCH1 (Neurogenic locus notch homolog protein 1) represses transcription of TAGLN [TFactS; PMID 15634680]
30. RBPJ (Recombining binding protein suppressor of hairless) represses transcription of TAGLN [TFactS; PMID 15634680]
31. SIRT1 (NAD-dependent protein deacetylase sirtuin-1) induces transcription of TAGLN [GOA; PMID 25526086]
32. SMAD1 (SMAD family member 1) induces transcription of TAGLN [TFactS; PMID 12582250]
33. SMAD4 (SMAD family member 4) induces transcription of TAGLN [TFactS; PMID 12582250]
34. SMAD6 (SMAD family member 6) represses transcription of TAGLN [ExTRI, NTNU.Curated; PMID 14654367]
35. SMAD7 (SMAD family member 7) represses transcription of TAGLN [ExTRI, NTNU.Curated; PMID 14654367]
36. TCF21 (Transcription factor 21) induces transcription of TAGLN [ExTRI, NTNU.Curated; PMID 17551956]
37. TCF3 (Transcription factor E2-alpha) induces transcription of TAGLN [ExTRI, NTNU.Curated; PMID 17551956]
38. TCF7 (Transcription factor 7) induces transcription of TAGLN [TFactS; PMID 19344627]
39. TCF7L2 (Transcription factor 7-like 2) induces transcription of TAGLN [GEREDB, TFactS; PMID 19344627]
40. Small molecules without a cited paper, each acts on TAGLN: 9444 [CancerDrugsDB]
41. Phosphorylation at Ser181 by PRKCD [HPRD, KEA, PhosphoSite, SIGNOR, phosphoELM; PMID 11053353, 18212344, 20166139]; PRKCA [HPRD, PhosphoSite, phosphoELM]; PRKCB [HPRD, PhosphoSite, phosphoELM]; PRKCG [HPRD, PhosphoSite, phosphoELM]; PRKCE [HPRD, PhosphoSite, phosphoELM]
42. Binding partners, no direction known: ACTA1 [HPRD, SPIKE; PMID 11053353, 16189514]; GORASP2 [HuRI, IntAct; PMID 32296183]

Intercellular roles and location: intracellular